Compound: 2,6-Dichloro-4'-biphenylol
KEGG compound C14192
Also called: 2',6'-Dichloro-(1,1'-biphenyl)-4-ol

Properties:
Formula: C12H8Cl2O
Exact mass: 237.9952
Mol weight: 239.0973

Cross-references:
CAS: 79881-33-7
PubChem: 7847002
ChEBI: 34248
NIKKAJI: J772.318K
